# MATE2
Class: transporter
Family: SLC47 family of multidrug and toxin extrusion transporters
Genes: human SLC47A2; mouse Slc47a2; rat Slc47a2

Ligands:
Approved drug: cimetidine (inhibitor, inhibition, family selective; pKi 5.1; human; PMID 19164462)
Approved drug: pyrimethamine (inhibitor, inhibition, family selective; pKi 6.3; mouse; PMID 20065018)
[14C]TEA (non-selective; human; PMID 17509534)
[14C]metformin (human; PMID 17509534)